AHP1 (SGD:S000004099)
GO-CAM causal activity model. Organism: Saccharomyces cerevisiae S288C.

Annotated activities:
- AHP1 acts in cell redox homeostasis [direct assay, mutant phenotype: PMID 10681558]
- AHP1 acts in cellular response to oxidative stress [genetic interaction: PMID 15051715]
- AHP1 acts in response to metal ion [mutant phenotype: PMID 12270680]
- AHP1 has thioredoxin-dependent peroxiredoxin activity [direct assay, mutant phenotype: PMID 10681558]
Other statements:
- AHP1 (located in cytoplasm) [direct assay: PMID 10681558]
- AHP1 (located in cytosol) [high throughput direct assay: PMID 26928762]
- AHP1 (located in plasma membrane) [high throughput direct assay: PMID 16622836]